Ubiquitin-conjugating enzyme E2 S (gene UBE2S, UniProt Q1RML1, BMDBP00985)

Organism: Bos taurus
Type: enzyme
EC: 2.3.2.23
General function: Involved in ATP binding
Specific function: Accepts ubiquitin from the E1 complex and catalyzes its covalent attachment to other proteins. Catalyzes 'Lys-11'-linked polyubiquitination. Acts as an essential factor of the anaphase promoting complex/cyclosome (APC/C), a cell cycle-regulated ubiquitin ligase that controls progression through mitosis. Acts by specifically elongating 'Lys-11'-linked polyubiquitin chains initiated by the E2 enzyme UBE2C/UBCH10 on APC/C substrates, enhancing the degradation of APC/C substrates by the proteasome and promoting mitotic exit. Also acts by elongating ubiquitin chains initiated by the E2 enzyme UBE2D1/UBCH5 in vitro; it is however unclear whether UBE2D1/UBCH5 acts as an E2 enzyme for the APC/C in vivo. Also involved in ubiquitination and subsequent degradation of VHL, resulting in an accumulation of HIF1A. In vitro able to promote polyubiquitination using all 7 ubiquitin Lys residues, except 'Lys-48'-linked polyubiquitination.

Pathways:
Protein modification; Protein ubiquitination

Associated metabolites:
L-Lysine